Cadmium Chloride (part 18 of 32)
Homo sapiens, Comparative Toxicogenomics Database, MeSH D019256

- STF 083010 inhibits the reaction [Cadmium Chloride results in increased expression of NFE2L2 protein] (PMID 30796460)
- [Cadmium Chloride results in increased abundance of Cadmium] which results in decreased expression of NFIB mRNA (PMID 35301059)
- [Cadmium Chloride results in increased abundance of Cadmium] which results in decreased expression of NFIC mRNA (PMID 35301059)
- [Cadmium Chloride results in increased abundance of Cadmium] which results in decreased expression of NFIX mRNA (PMID 35301059)
- [sodium arsenite co-treated with Cadmium Chloride co-treated with chromic oxide co-treated with chromous chloride co-treated with lead acetate] results in increased expression of NFIX mRNA (PMID 12634122)
- Acetylcysteine inhibits the reaction [Cadmium Chloride results in increased phosphorylation of NFKBIA protein] (PMID 35122928)
- [Cadmium Chloride results in increased abundance of Cadmium] which results in decreased expression of NFKBIA protein (PMID 33040242)
- [Cadmium Chloride results in increased abundance of Cadmium] which results in increased phosphorylation of NFKBIA protein (PMID 30478740)
- [Cadmium Chloride results in increased abundance of Cadmium] which results in increased ubiquitination of NFKBIA protein (PMID 33040242)
- KT 5823 inhibits the reaction [Cadmium Chloride results in increased phosphorylation of NFKBIA protein] (PMID 35122928)
- SB 203580 inhibits the reaction [[Cadmium Chloride results in increased abundance of Cadmium] which results in increased phosphorylation of NFKBIA protein] (PMID 30478740)
- tin protoporphyrin IX inhibits the reaction [Cadmium Chloride results in increased phosphorylation of NFKBIA protein] (PMID 35122928)
- NGFR protein affects the reaction [Cadmium Chloride results in increased cleavage of PARP1 protein] (PMID 21796402)
- [Cadmium Chloride results in increased abundance of Cadmium] which results in increased expression of NGRN mRNA (PMID 35301059)
- [Cadmium Chloride results in increased abundance of Cadmium] which results in decreased expression of NHERF2 mRNA (PMID 35301059)
- [Cadmium Chloride results in increased abundance of Cadmium] which results in decreased expression of NHSL2 mRNA (PMID 35301059)
- [Cadmium Chloride results in increased abundance of Cadmium] which results in increased expression of NIBAN2 mRNA (PMID 35301059)
- [Cadmium Chloride results in increased abundance of Cadmium] which results in decreased expression of NID1 mRNA (PMID 29741670)
- [Cadmium Chloride results in increased abundance of Cadmium] which results in decreased expression of NINL mRNA (PMID 35301059)
- [Cadmium Chloride results in increased abundance of Cadmium] which results in decreased expression of NIPAL1 mRNA (PMID 35301059)
- [Cadmium Chloride results in increased abundance of Cadmium] which results in decreased expression of NISCH mRNA (PMID 35301059)
- [Cadmium Chloride results in increased abundance of Cadmium] which results in decreased expression of NKX2-6 mRNA (PMID 35301059)
- bicalutamide inhibits the reaction [Cadmium Chloride results in increased expression of NKX3-1 mRNA] (PMID 11751618)
- [Cadmium Chloride results in increased abundance of Cadmium] which results in decreased expression of NLGN3 mRNA (PMID 35301059)
- [Cadmium Chloride results in increased abundance of Cadmium] which results in decreased expression of NLK mRNA (PMID 35301059)
- [Cadmium Chloride results in increased abundance of Cadmium] which results in decreased expression of NLRP10 mRNA (PMID 35301059)
- 3-(4-methylphenylsulfonyl)-2-propenenitrile inhibits the reaction [[Cadmium Chloride results in increased abundance of Cadmium] which results in increased expression of NLRP3 protein] (PMID 34510229)
- 7-methyl-5-(1-((3-(trifluoromethyl)phenyl)acetyl)-2,3-dihydro-1H-indol-5-yl)-7H-pyrrolo(2,3-d)pyrimidin-4-amine inhibits the reaction [[Cadmium Chloride results in increased abundance of Cadmium] which results in increased expression of NLRP3 mRNA] (PMID 37300869)
- 7-methyl-5-(1-((3-(trifluoromethyl)phenyl)acetyl)-2,3-dihydro-1H-indol-5-yl)-7H-pyrrolo(2,3-d)pyrimidin-4-amine inhibits the reaction [[Cadmium Chloride results in increased abundance of Cadmium] which results in increased expression of NLRP3 protein] (PMID 37300869)
- Acetylcysteine inhibits the reaction [[Cadmium Chloride results in increased abundance of Cadmium] which results in increased expression of NLRP3 mRNA] (PMID 37300869)
- Acetylcysteine inhibits the reaction [[Cadmium Chloride results in increased abundance of Cadmium] which results in increased expression of NLRP3 protein] (PMID 34510229, 37300869)
- [Cadmium Chloride results in increased abundance of Cadmium] which results in increased expression of NLRP3 mRNA (PMID 34510229, 37300869)
- [Cadmium Chloride results in increased abundance of Cadmium] which results in increased expression of NLRP3 protein (PMID 34510229, 37300869)
- neoisoliquiritin inhibits the reaction [Cadmium Chloride results in increased expression of NLRP3 mRNA] (PMID 38401882)
- neoisoliquiritin inhibits the reaction [Cadmium Chloride results in increased expression of NLRP3 protein] (PMID 38401882)
- NLRP3 protein affects the reaction [[Cadmium Chloride results in increased abundance of Cadmium] which results in increased expression of PYCARD protein] (PMID 34510229)
- pyrazolanthrone inhibits the reaction [[Cadmium Chloride results in increased abundance of Cadmium] which results in increased expression of NLRP3 protein] (PMID 34510229)
- SB 203580 inhibits the reaction [[Cadmium Chloride results in increased abundance of Cadmium] which results in increased expression of NLRP3 protein] (PMID 34510229)
- SIRT1 protein inhibits the reaction [Cadmium Chloride results in increased expression of NLRP3 protein] (PMID 30796460)
- STF 083010 inhibits the reaction [Cadmium Chloride results in increased expression of NLRP3 mRNA] (PMID 30796460)
- STF 083010 inhibits the reaction [Cadmium Chloride results in increased expression of NLRP3 protein] (PMID 30796460)
- U 0126 inhibits the reaction [[Cadmium Chloride results in increased abundance of Cadmium] which results in increased expression of NLRP3 protein] (PMID 34510229)
- XBP1 protein affects the reaction [Cadmium Chloride results in increased expression of NLRP3 mRNA] (PMID 30796460)
- XBP1 protein alternative form inhibits the reaction [SIRT1 protein inhibits the reaction [Cadmium Chloride results in increased expression of NLRP3 protein]] (PMID 30796460)
- [Cadmium Chloride results in increased abundance of Cadmium] which results in decreased expression of NLRP9 mRNA (PMID 35301059)
- [Cadmium Chloride results in increased abundance of Cadmium] which results in increased expression of NMD3 mRNA (PMID 35301059)
- [Cadmium Chloride results in increased abundance of Cadmium] which results in increased expression of NME1 mRNA (PMID 35301059)
- 2-bromopalmitate inhibits the reaction [[Cadmium Chloride results in increased abundance of Cadmium] which results in increased palmitoylation of NME2 protein] (PMID 38195004)
- [Cadmium Chloride results in increased abundance of Cadmium] which results in increased palmitoylation of NME2 protein (PMID 38195004)
- [Cadmium Chloride results in increased abundance of Cadmium] which results in decreased expression of NME8 mRNA (PMID 35301059)
- [Cadmium Chloride results in increased abundance of Cadmium] which results in increased expression of NMNAT3 mRNA (PMID 35301059)
- [Cadmium Chloride results in increased abundance of Cadmium] which results in increased expression of NMT2 mRNA (PMID 35301059)
- [Cadmium Chloride results in increased abundance of Cadmium] which results in decreased expression of NOL4L mRNA (PMID 35301059)
- [Cadmium Chloride results in increased abundance of Cadmium] which results in increased expression of NOP16 mRNA (PMID 35301059)
- [Cadmium Chloride results in increased abundance of Cadmium] which results in increased expression of NOP9 mRNA (PMID 35301059)
- [Cadmium Chloride results in increased abundance of Cadmium] which results in increased expression of NOS2 mRNA (PMID 30478740, 32917723)
- MitoTEMPO inhibits the reaction [[Cadmium Chloride results in increased abundance of Cadmium] which results in increased expression of NOS2 mRNA] (PMID 32917723)
- PPARG protein inhibits the reaction [[Cadmium Chloride results in increased abundance of Cadmium] which results in increased expression of NOS2 mRNA] (PMID 32917723)
- 2-(4-morpholinyl)-8-phenyl-4H-1-benzopyran-4-one inhibits the reaction [Cadmium Chloride results in increased cleavage of NOTCH1 protein] (PMID 25118938)
- [Cadmium Chloride results in increased abundance of Cadmium] which results in increased expression of NOTCH1 mRNA (PMID 36602393)
- Cadmium Chloride results in increased cleavage of and affects the localization of NOTCH1 protein (PMID 25118938)
- Cadmium Chloride results in increased expression of and results in increased cleavage of NOTCH1 protein (PMID 28302721)
- N-((3,5-difluorophenyl)acetyl)alanyl-2-phenylglycine-1,1-dimethylethyl ester inhibits the reaction [Cadmium Chloride results in increased cleavage of NOTCH1 protein] (PMID 28302721)
- N-(N-(3,5-difluorophenacetyl)alanyl)phenylglycine tert-butyl ester inhibits the reaction [Cadmium Chloride results in increased cleavage of NOTCH1 protein] (PMID 25118938)
- NOTCH1 mutant form inhibits the reaction [Cadmium Chloride results in increased expression of SNAI1 protein] (PMID 25118938)
- NOTCH1 mutant form inhibits the reaction [Cadmium Chloride results in increased phosphorylation of RPS6KB1 protein] (PMID 25118938)
- NOTCH1 protein modified form affects the reaction [Cadmium Chloride results in increased expression of SNAI1 protein] (PMID 28302721)
- NOTCH1 protein modified form affects the reaction [Cadmium Chloride results in increased expression of SNAI2 protein] (PMID 28302721)
- picropodophyllin inhibits the reaction [Cadmium Chloride results in increased cleavage of NOTCH1 protein] (PMID 25118938)
- pifithrin inhibits the reaction [Cadmium Chloride results in increased cleavage of NOTCH1 protein] (PMID 25118938)
- RTKI cpd inhibits the reaction [Cadmium Chloride results in increased cleavage of NOTCH1 protein] (PMID 25118938)
- [Cadmium Chloride results in increased abundance of Cadmium] which results in increased expression of NOTCH2 mRNA (PMID 35301059, 36602393)
- [Cadmium Chloride results in increased abundance of Cadmium] which results in increased expression of NOTCH3 mRNA (PMID 36602393)
- [Cadmium Chloride results in increased abundance of Cadmium] which results in increased expression of NOTCH4 mRNA (PMID 36602393)
- [Cadmium Chloride results in increased abundance of Cadmium] which results in decreased expression of NOVA1 mRNA (PMID 35301059)
- [Cadmium Chloride results in increased abundance of Cadmium] which results in increased expression of NOX4 protein (PMID 30359721)
- [Cadmium Chloride results in increased abundance of Cadmium] which results in decreased expression of NPAS2 mRNA (PMID 35301059)
- 2-bromopalmitate inhibits the reaction [[Cadmium Chloride results in increased abundance of Cadmium] which results in increased palmitoylation of NPC1 protein] (PMID 38195004)
- [Cadmium Chloride results in increased abundance of Cadmium] which results in increased palmitoylation of NPC1 protein (PMID 38195004)
- [Cadmium Chloride results in increased abundance of Cadmium] which results in increased expression of NPHP3-ACAD11 mRNA (PMID 35301059)
- [Cadmium Chloride results in increased abundance of Cadmium] which results in decreased expression of NPIPA3 mRNA (PMID 35301059)
- [Cadmium Chloride results in increased abundance of Cadmium] which results in decreased expression of NPIPA5 mRNA (PMID 35301059)
- [Cadmium Chloride results in increased abundance of Cadmium] which results in decreased expression of NPIPA7 mRNA (PMID 35301059)
- [Cadmium Chloride results in increased abundance of Cadmium] which results in decreased expression of NPIPA8 mRNA (PMID 35301059)
- [Cadmium Chloride results in increased abundance of Cadmium] which results in decreased expression of NPIPB11 mRNA (PMID 35301059)
- [Cadmium Chloride results in increased abundance of Cadmium] which results in decreased expression of NPIPB3 mRNA (PMID 35301059)
- [Cadmium Chloride results in increased abundance of Cadmium] which results in decreased expression of NPIPB4 mRNA (PMID 35301059)
- [Cadmium Chloride results in increased abundance of Cadmium] which results in decreased expression of NPIPB6 mRNA (PMID 35301059)
- [Cadmium Chloride results in increased abundance of Cadmium] which results in decreased expression of NPIPB8 mRNA (PMID 35301059)
- 2-bromopalmitate inhibits the reaction [[Cadmium Chloride results in increased abundance of Cadmium] which results in increased palmitoylation of NPLOC4 protein] (PMID 38195004)
- [Cadmium Chloride results in increased abundance of Cadmium] which results in increased palmitoylation of NPLOC4 protein (PMID 38195004)
- [Cadmium Chloride results in increased abundance of Cadmium] which results in increased expression of NPM1 protein (PMID 33040242)
- Acetylcysteine inhibits the reaction [Cadmium Chloride results in increased expression of NQO1 mRNA] (PMID 25980575)
- [Cadmium Chloride co-treated with Benzo(a)pyrene] results in increased expression of NQO1 mRNA (PMID 25170436)
- [Cadmium Chloride results in increased abundance of Cadmium] which results in increased expression of NQO1 mRNA (PMID 29741670, 31738976)
- rottlerin inhibits the reaction [Cadmium Chloride results in increased expression of NQO1 mRNA] (PMID 21787730)
- rottlerin inhibits the reaction [Cadmium Chloride results in increased expression of NQO1 protein] (PMID 21787730)
- [Cadmium Chloride results in increased abundance of Cadmium] which results in decreased expression of NR1D1 mRNA (PMID 35301059)
- [Cadmium Chloride results in increased abundance of Cadmium] which results in decreased expression of NR2F2 mRNA (PMID 35301059)
- [Cadmium Chloride results in increased abundance of Cadmium] which results in decreased expression of NREP mRNA (PMID 35301059)
- [Cadmium Chloride results in increased abundance of Cadmium] which results in decreased expression of NRM mRNA (PMID 35301059)
- [Cadmium Chloride results in increased abundance of Cadmium] which results in increased expression of NRP1 mRNA (PMID 35301059)
- [Cadmium Chloride results in increased abundance of Cadmium] which results in decreased expression of NRSN2 mRNA (PMID 35301059)
- [Cadmium Chloride results in increased abundance of Cadmium] which results in decreased expression of NSRP1 mRNA (PMID 35301059)
- [Cadmium Chloride results in increased abundance of Cadmium] which results in increased expression of NSUN4 mRNA (PMID 35301059)
- [Cadmium Chloride results in increased abundance of Cadmium] which results in increased expression of NSUN6 mRNA (PMID 35301059)
- [Cadmium Chloride results in increased abundance of Cadmium] which results in decreased expression of NT5DC2 mRNA (PMID 35301059)
- Acetylcysteine inhibits the reaction [Cadmium Chloride results in decreased expression of NTF3 protein] (PMID 26138014)
- [sodium arsenite co-treated with Cadmium Chloride co-treated with chromic oxide co-treated with chromous chloride co-treated with lead acetate] results in increased expression of NTHL1 mRNA (PMID 12634122)
- [Cadmium Chloride results in increased abundance of Cadmium] which results in decreased expression of NTM mRNA (PMID 35301059)
- [Cadmium Chloride results in increased abundance of Cadmium] which results in decreased expression of NTSR1 mRNA (PMID 35301059)
- [Cadmium Chloride results in increased abundance of Cadmium] which results in increased expression of NUBP1 mRNA (PMID 35301059)
- [Cadmium Chloride results in increased abundance of Cadmium] which results in increased expression of NUBPL mRNA (PMID 35301059)
- [Cadmium Chloride results in increased abundance of Cadmium] which results in increased expression of NUCKS1 mRNA (PMID 35301059)
- [Cadmium Chloride results in increased abundance of Cadmium] which results in increased expression of NUDC mRNA (PMID 35301059)
- [Cadmium Chloride results in increased abundance of Cadmium] which results in increased expression of NUDCD3 mRNA (PMID 35301059)
- [Cadmium Chloride results in increased abundance of Cadmium] which results in increased expression of NUDT21 mRNA (PMID 35301059)
- [Cadmium Chloride results in increased abundance of Cadmium] which results in increased expression of NUP107 mRNA (PMID 35301059)
- [Cadmium Chloride results in increased abundance of Cadmium] which results in increased expression of NUP155 mRNA (PMID 35301059)
- [Cadmium Chloride results in increased abundance of Cadmium] which results in decreased expression of NUP214 mRNA (PMID 35301059)
- [Cadmium Chloride results in increased abundance of Cadmium] which results in decreased expression of NUP62 mRNA (PMID 35301059)
- [Cadmium Chloride results in increased abundance of Cadmium] which results in decreased expression of NUP62CL mRNA (PMID 35301059)
- Acetylcysteine inhibits the reaction [[Cadmium Chloride results in increased abundance of Cadmium] which results in increased expression of NUPR1 mRNA] (PMID 31319114)
- [Cadmium Chloride results in increased abundance of Cadmium] which results in decreased expression of NUPR1 mRNA (PMID 35301059)
- [Cadmium Chloride results in increased abundance of Cadmium] which results in increased expression of NUPR1 mRNA (PMID 31319114, 31738976)
- [Cadmium Chloride results in increased abundance of Cadmium] which results in increased expression of NUPR1 protein (PMID 31319114)
- [Cadmium Chloride results in increased abundance of Cadmium] which results in increased expression of NUS1 mRNA (PMID 35301059)
- [Cadmium Chloride results in increased abundance of Cadmium] which results in increased expression of NXN mRNA (PMID 35301059)
- [Cadmium Chloride results in increased abundance of Cadmium] which results in increased expression of NXPE3 mRNA (PMID 35301059)
- [Cadmium Chloride results in increased abundance of Cadmium] which results in increased expression of OASL mRNA (PMID 35301059)
- 2-bromopalmitate inhibits the reaction [[Cadmium Chloride results in increased abundance of Cadmium] which results in increased palmitoylation of OAT protein] (PMID 38195004)
- [Cadmium Chloride results in increased abundance of Cadmium] which results in increased expression of OAT mRNA (PMID 35301059)
- [Cadmium Chloride results in increased abundance of Cadmium] which results in increased palmitoylation of OAT protein (PMID 38195004)
- [Cadmium Chloride results in increased abundance of Cadmium] which results in decreased expression of OBP2B mRNA (PMID 35301059)
- [Cadmium Chloride results in increased abundance of Cadmium] which results in decreased expression of OBSCN-AS1 mRNA (PMID 35301059)
- [Cadmium Chloride results in increased abundance of Cadmium] which results in decreased expression of OC90 mRNA (PMID 35301059)
- bisindolylmaleimide I inhibits the reaction [Cadmium Chloride affects the localization of OCLN protein] (PMID 25851441)
- bisindolylmaleimide I inhibits the reaction [Cadmium Chloride results in increased phosphorylation of OCLN protein] (PMID 25851441)
- Cadmium Chloride affects the localization of and results in decreased expression of OCLN protein (PMID 25851441)
- [Cadmium Chloride results in increased abundance of Cadmium] which results in increased expression of ODC1 mRNA (PMID 35301059)
- [Cadmium Chloride results in increased abundance of Cadmium] which results in increased expression of OGA mRNA (PMID 35301059)
- [Cadmium Chloride co-treated with titanium dioxide] results in increased expression of OGG1 mRNA (PMID 21671166)
- Decitabine inhibits the reaction [Cadmium Chloride results in decreased expression of OGG1 mRNA] (PMID 22112500)
- Decitabine inhibits the reaction [Cadmium Chloride results in decreased expression of OGG1 protein] (PMID 22112500)
- [Cadmium Chloride results in increased abundance of Cadmium] which results in increased expression of OLAH mRNA (PMID 29741670)
- [Cadmium Chloride results in increased abundance of Cadmium] which results in increased expression of OLFM4 mRNA (PMID 29741670)
- [Cadmium Chloride results in increased abundance of Cadmium] which results in decreased expression of OLFML2A mRNA (PMID 29741670, 35301059)
- [Cadmium Chloride results in increased abundance of Cadmium] which results in decreased expression of OLFML2B mRNA (PMID 35301059)
- [Cadmium Chloride results in increased abundance of Cadmium] which results in decreased expression of OLIG3 mRNA (PMID 35301059)
- [Cadmium Chloride results in increased abundance of Cadmium] which results in decreased expression of OLR1 mRNA (PMID 35301059)
- [Cadmium Chloride results in increased abundance of Cadmium] which results in decreased expression of OMD mRNA (PMID 35301059)
- [Cadmium Chloride results in increased abundance of Cadmium] which results in decreased expression of OOSP2 mRNA (PMID 35301059)
- [Cadmium Chloride results in increased abundance of Cadmium] which results in increased expression of OPA1 mRNA (PMID 35301059)
- [Cadmium Chloride results in increased abundance of Cadmium] which results in decreased expression of OPRK1 mRNA (PMID 35301059)
- [Cadmium Chloride results in increased abundance of Cadmium] which results in decreased expression of OR10H3 mRNA (PMID 35301059)
- [Cadmium Chloride results in increased abundance of Cadmium] which results in decreased expression of OR11G2 mRNA (PMID 35301059)
- [Cadmium Chloride results in increased abundance of Cadmium] which results in decreased expression of OR11H12 mRNA (PMID 35301059)
- [Cadmium Chloride results in increased abundance of Cadmium] which results in decreased expression of OR11L1 mRNA (PMID 35301059)
- [Cadmium Chloride results in increased abundance of Cadmium] which results in decreased expression of OR13A1 mRNA (PMID 35301059)
- [Cadmium Chloride results in increased abundance of Cadmium] which results in decreased expression of OR13C9 mRNA (PMID 35301059)
- [Cadmium Chloride results in increased abundance of Cadmium] which results in decreased expression of OR1D4 mRNA (PMID 35301059)
- [Cadmium Chloride results in increased abundance of Cadmium] which results in decreased expression of OR1E2 mRNA (PMID 35301059)
- [Cadmium Chloride results in increased abundance of Cadmium] which results in decreased expression of OR1F1 mRNA (PMID 35301059)
- [Cadmium Chloride results in increased abundance of Cadmium] which results in decreased expression of OR2A7 mRNA (PMID 35301059)
- [Cadmium Chloride results in increased abundance of Cadmium] which results in decreased expression of OR2B3 mRNA (PMID 35301059)
- [Cadmium Chloride results in increased abundance of Cadmium] which results in decreased expression of OR2F2 mRNA (PMID 35301059)
- [Cadmium Chloride results in increased abundance of Cadmium] which results in decreased expression of OR2K2 mRNA (PMID 35301059)
- [Cadmium Chloride results in increased abundance of Cadmium] which results in decreased expression of OR2M3 mRNA (PMID 35301059)
- [Cadmium Chloride results in increased abundance of Cadmium] which results in decreased expression of OR2T1 mRNA (PMID 35301059)
- [Cadmium Chloride results in increased abundance of Cadmium] which results in decreased expression of OR2W3 mRNA (PMID 35301059)
- [Cadmium Chloride results in increased abundance of Cadmium] which results in decreased expression of OR2Z1 mRNA (PMID 35301059)
- [Cadmium Chloride results in increased abundance of Cadmium] which results in decreased expression of OR3A3 mRNA (PMID 35301059)
- [Cadmium Chloride results in increased abundance of Cadmium] which results in increased expression of OR4D1 mRNA (PMID 35301059)
- [Cadmium Chloride results in increased abundance of Cadmium] which results in decreased expression of OR4D11 mRNA (PMID 35301059)
- [Cadmium Chloride results in increased abundance of Cadmium] which results in decreased expression of OR4D5 mRNA (PMID 35301059)
- [Cadmium Chloride results in increased abundance of Cadmium] which results in decreased expression of OR4F15 mRNA (PMID 35301059)
- [Cadmium Chloride results in increased abundance of Cadmium] which results in decreased expression of OR51B2 mRNA (PMID 35301059)
- [Cadmium Chloride results in increased abundance of Cadmium] which results in decreased expression of OR51S1 mRNA (PMID 35301059)
- [Cadmium Chloride results in increased abundance of Cadmium] which results in decreased expression of OR52B4 mRNA (PMID 35301059)
- [Cadmium Chloride results in increased abundance of Cadmium] which results in decreased expression of OR52N2 mRNA (PMID 35301059)
- [Cadmium Chloride results in increased abundance of Cadmium] which results in decreased expression of OR52Z1P mRNA (PMID 35301059)
- [Cadmium Chloride results in increased abundance of Cadmium] which results in decreased expression of OR56A1 mRNA (PMID 35301059)
- [Cadmium Chloride results in increased abundance of Cadmium] which results in increased expression of OR5P3 mRNA (PMID 35301059)
- [Cadmium Chloride results in increased abundance of Cadmium] which results in decreased expression of OR5T3 mRNA (PMID 35301059)
- [Cadmium Chloride results in increased abundance of Cadmium] which results in decreased expression of OR5V1 mRNA (PMID 35301059)
- [Cadmium Chloride results in increased abundance of Cadmium] which results in decreased expression of OR6T1 mRNA (PMID 35301059)
- [Cadmium Chloride results in increased abundance of Cadmium] which results in decreased expression of OR6Y1 mRNA (PMID 35301059)
- [Cadmium Chloride results in increased abundance of Cadmium] which results in decreased expression of OR7G1 mRNA (PMID 35301059)
- [Cadmium Chloride results in increased abundance of Cadmium] which results in decreased expression of OR8B4 mRNA (PMID 35301059)
- [Cadmium Chloride results in increased abundance of Cadmium] which results in increased expression of OR8B8 mRNA (PMID 31738976)
- [Cadmium Chloride results in increased abundance of Cadmium] which results in decreased expression of OR9A4 mRNA (PMID 35301059)
- [Cadmium Chloride results in increased abundance of Cadmium] which results in decreased expression of OR9Q2 mRNA (PMID 35301059)
- Cadmium Chloride results in increased expression of and results in increased methylation of ORC2 mRNA (PMID 33830842)
- [Cadmium Chloride results in increased abundance of Cadmium] which results in increased expression of ORMDL3 mRNA (PMID 35301059)
- [Cadmium Chloride results in increased abundance of Cadmium] which results in increased expression of OSGEP mRNA (PMID 35301059)
- [Cadmium Chloride results in increased abundance of Cadmium] which results in increased expression of OSGIN2 mRNA (PMID 35301059)
- [Cadmium Chloride results in increased abundance of Cadmium] which results in decreased expression of OSR2 mRNA (PMID 35301059)
- [Cadmium Chloride results in increased abundance of Cadmium] which results in decreased expression of OSTF1 mRNA (PMID 35301059)
- [Cadmium Chloride results in increased abundance of Cadmium] which results in decreased expression of OSTM1 mRNA (PMID 35301059)
- [Cadmium Chloride results in increased abundance of Cadmium] which results in increased expression of OTP mRNA (PMID 35301059)
- [Cadmium Chloride results in increased abundance of Cadmium] which results in increased expression of OTUD7B mRNA (PMID 35301059)
- [Cadmium Chloride results in increased abundance of Cadmium] which results in increased expression of OXCT1 mRNA (PMID 35301059)
- 2-bromopalmitate inhibits the reaction [[Cadmium Chloride results in increased abundance of Cadmium] which results in increased palmitoylation of OXGR1 protein] (PMID 38195004)
- [Cadmium Chloride results in increased abundance of Cadmium] which results in increased palmitoylation of OXGR1 protein (PMID 38195004)
- [Cadmium Chloride results in increased abundance of Cadmium] which results in decreased expression of OXNAD1 mRNA (PMID 35301059)
- [Cadmium Chloride results in increased abundance of Cadmium] which results in increased expression of OXTR mRNA (PMID 35301059)
- [Cadmium Chloride results in increased abundance of Cadmium] which results in decreased expression of P2RY13 mRNA (PMID 35301059)
- [Cadmium Chloride results in increased abundance of Cadmium] which results in decreased expression of P2RY14 mRNA (PMID 35301059)
- [Cadmium Chloride results in increased abundance of Cadmium] which results in decreased expression of P2RY6 mRNA (PMID 35301059)
- 2-bromopalmitate inhibits the reaction [[Cadmium Chloride results in increased abundance of Cadmium] which results in increased palmitoylation of P4HA1 protein] (PMID 38195004)
- [Cadmium Chloride results in increased abundance of Cadmium] which results in increased palmitoylation of P4HA1 protein (PMID 38195004)
- [Cadmium Chloride co-treated with Cadmium] results in increased expression of P4HB protein (PMID 34516972)
- [Cadmium Chloride results in increased abundance of Cadmium] which results in decreased expression of P4HB protein (PMID 33040242)
- 2-bromopalmitate inhibits the reaction [[Cadmium Chloride results in increased abundance of Cadmium] which results in increased palmitoylation of PABPC1 protein] (PMID 38195004)
